ASL (argininosuccinate lyase)
Signalling relations curated in SPIKE. Organism: Homo sapiens.

- Interacts with: QARS1 (IP) [PMID 16189514]